One subsystem of papla-GEM, a genome-scale metabolic model of Papiliotrema laurentii: 6 reactions and 17 genes.

1. 1,3-beta-glucan synthase, EC 2.4.1.34
   UDP-D-glucose [cytoplasm] → (1->3)-beta-D-glucan [cell envelope] + H+ [cytoplasm] + UDP [cytoplasm]
   Genes: PAPLA_05671

2. catalase, EC 1.11.1.6
   2 hydrogen peroxide → 2 H2O + oxygen  (cytoplasm)
   Genes: PAPLA_01929 or PAPLA_03509

3. catalase, EC 1.11.1.6
   2 hydrogen peroxide → 2 H2O + oxygen  (peroxisome)
   Genes: PAPLA_01929 or PAPLA_03509 or PAPLA_04772

4. glycerol-3-phosphate dehydrogenase (NAD), EC 1.1.1.8
   dihydroxyacetone phosphate + H+ + NADH → glycerol 3-phosphate + NAD  (cytoplasm)
   Genes: PAPLA_02776 or PAPLA_04610

5. glycerol-3-phosphate dehydrogenase (NAD), EC 1.1.1.8
   dihydroxyacetone phosphate + H+ + NADH → glycerol 3-phosphate + NAD  (mitochondrion)
   Genes: PAPLA_02776 or PAPLA_04610

6. L-lactaldehyde:NADP+ 1-oxidoreductase, EC 1.1.1.-, 1.1.1.21, 1.1.1.265, 1.1.1.283
   H+ + methylglyoxal + NADPH → (S)-lactaldehyde + NADP(+)  (cytoplasm)
   Genes: PAPLA_00107 or PAPLA_00155 or PAPLA_01202 or PAPLA_01753 or PAPLA_02343 or PAPLA_03365 or PAPLA_03526 or PAPLA_03552 or PAPLA_04010 or PAPLA_04731 or PAPLA_06040

Genes: PAPLA_05671, PAPLA_01929, PAPLA_03509, PAPLA_04772, PAPLA_02776, PAPLA_04610, PAPLA_00107, PAPLA_00155, PAPLA_01202, PAPLA_01753, PAPLA_02343, PAPLA_03365, PAPLA_03526, PAPLA_03552, PAPLA_04010, PAPLA_04731, PAPLA_06040

Subsystem: MAPK signaling pathway - yeast